Curated chemical-gene interactions, Comparative Toxicogenomics Database
Organism: Homo sapiens

The compound binds to protein:
- ALDOA, ALDOC, ENO2, GAPDH, TALDO1 (PMID 34681284)

Interactions in context:
- the compound binds to and results in decreased activity of ALDOA protein (PMID 34681284)
- the compound binds to and results in decreased activity of ENO1 protein (PMID 34681284)
- the compound binds to and results in decreased activity of FH protein (PMID 34681284)

Effects on cell and tissue processes:
- the compound results in increased apoptotic process, in Hep G2 Cells (PMID 34681284)
- the compound results in increased apoptotic process, in HL-60 Cells (PMID 34681284)
- the compound results in decreased cellular metabolic process, in Hep G2 Cells (PMID 34681284)
- the compound results in decreased cellular metabolic process, in HL-60 Cells (PMID 34681284)
- the compound results in decreased cellular metabolic process, in MCF-7 Cells (PMID 34681284)
- the compound results in decreased cellular respiration, in Hep G2 Cells (PMID 34681284)
- the compound affects glucose metabolic process, in Hep G2 Cells (PMID 34681284)
- [the compound affects glucose metabolic process] which results in decreased abundance of Glucose, in Hep G2 Cells (PMID 34681284)
- the compound affects lactate metabolic process, in Hep G2 Cells (PMID 34681284)
- [the compound affects lactate metabolic process] which results in decreased abundance of Lactic Acid, in Hep G2 Cells (PMID 34681284)

Compound: macrosphelide A (MeSH C097798)
